Reaction: alpha-D-mannose 1-phosphate (MNXM1106057) [side 1] = alpha-D-mannose 1-phosphate (MNXM1106057) [side 2]
Mass and charge balanced. Transport between compartments.
Compounds:
- alpha-D-mannose 1-phosphate (MNXM1106057; chebi:58409), C6H11O9P, charge -2, SMILES O=P([O-])([O-])O[C@H]1O[C@H](CO)[C@@H](O)[C@H](O)[C@@H]1O

The same reaction in each source database:
- BiGG: D-Mannose 1-phosphate [model boundary] = D-Mannose 1-phosphate [extracellular]

Names: D Mannose 1 phosphate exchange

Source identifiers: BiGG EX_man1p_e
MetaNetX MNXR143025
